(R)-pantothenate biosynthesis in Nostoc punctiforme (strain ATCC 29133 / PCC 73102)

Class: Cofactor biosynthesis

Sub-pathway: beta-alanine from L-aspartate
Step 1 of 1: Aspartate 1-decarboxylase, gene panD (Npun_F2554), UniProt B2J9T1, EC 4.1.1.11
  L-aspartate + H(+) = beta-alanine + CO2 [RHEA:19497]
  Cofactors: pyruvate
  Location: Cytoplasm
  Function: Catalyzes the pyruvoyl-dependent decarboxylation of aspartate to produce beta-alanine.
  Evidence for the pathway: by sequence model
